1,2-Diacyl-sn-glycerol dihexadec-9-enoyl (cpd15310) in ModelSEED biochemistry

formula C35H64O5, charge 0, mass 564.0

BiGG 12dgr161

Formed in:
- 1,2-Diacyl-sn-glycerol dihexadec-9-enoyl [outside] <=> 1,2-Diacyl-sn-glycerol dihexadec-9-enoyl [inside] (rxn07916)
- H2O + 1,2-dihexadec-9-enoyl-sn-glycerol 3-phosphate <=> Phosphate + H+ + 1,2-Diacyl-sn-glycerol dihexadec-9-enoyl (rxn09066, EC 3.1.3.4)
- kdo2-lipid a + phosphatidylethanolamine dihexadec-9enoyl <=> 1,2-Diacyl-sn-glycerol dihexadec-9-enoyl + phosphoethanolamine KDO(2)-lipid (A) (rxn09082)
Consumed in:
- ATP + 1,2-Diacyl-sn-glycerol dihexadec-9-enoyl <=> ADP + 1,2-dihexadec-9-enoyl-sn-glycerol 3-phosphate (rxn08298, EC 2.7.1.107)